Caption: Gene expression in ER stress and PCD pathway. ER: endoplasmic reticulum; ERAD: ER-assisted degradation; UPR: Unfolded protein response; PCD: programmed cell death; BiP: binding protein; IRE1: inositol-requiring enzyme 1; PDI: protein disulfide isomerase; CRT: calreticulin; CNX: calnexin; VPE: vacuolar processing enzyme; BI-1:Bax inhibitor 1 gene; NRP: N-rich protein. Red indicates upregulated expression, and green indicates downregulated expression.
Paper: Comparative Transcriptome Analysis Reveals the Potential Mechanism of Abortion in Tobacco sua-Cytoplasmic Male Sterility. Zhiwen Liu, et al. Int J Mol Sci. 2020 Apr;21(7):2445. PMC7178165, F5
Pathway figure: Gene expression in ER stress and PCD pathway
